chondroitin sulfate synthase
KEGG ortholog K13499
Symbol: CHSY
EC: 2.4.1.175, 2.4.1.226

Reactions catalysed
  UDP-N-acetyl-D-galactosamine + D-Glucuronyl-N-acetyl-1,3-beta-D-galactosaminylproteoglycan <=> UDP + N-Acetyl-beta-D-galactosaminyl-1,4-beta-D-glucuronyl-N-acetyl-1,3-beta-D-galactosaminylproteoglycan (R04603)
  UDP-D-glucuronate + G00158 <=> UDP + G00159 (R05931)
  UDP-N-acetyl-D-galactosamine + G00159 <=> UDP + G00160 (R05932)
  UDP-D-glucuronate + G00160 <=> UDP + G00180 (R05933)
  UDP-N-acetyl-D-galactosamine + G00180 <=> UDP + G00161 (R05934)
  UDP-glucuronate + N-Acetyl-beta-D-galactosaminyl-(1->4)-beta-D-glucuronosylproteoglycan <=> UDP + beta-D-Glucuronosyl-(1->3)-N-acetyl-beta-D-galactosaminyl-(1->4)-beta-D-glucuronosylproteoglycan (R07336)

Pathways
  Glycosaminoglycan biosynthesis - chondroitin sulfate / dermatan sulfate (map00532)
  Metabolic pathways (map01100)

Modules
  Glycosaminoglycan biosynthesis, chondroitin sulfate backbone (M00058)

Diseases
  Temtamy preaxial brachydactyly syndrome (H01497)

Functional classification
  KEGG Orthology (KO) > Brite Hierarchies > Protein families: metabolism > Glycosyltransferases
  Enzymes > 2. Transferases > 2.4  Glycosyltransferases > 2.4.1  Hexosyltransferases > 2.4.1.175  glucuronosyl-N-acetylgalactosaminyl-proteoglycan 4-beta-N-acetylgalactosaminyltransferase
  Enzymes > 2. Transferases > 2.4  Glycosyltransferases > 2.4.1  Hexosyltransferases > 2.4.1.226  N-acetylgalactosaminyl-proteoglycan 3-beta-glucuronosyltransferase
  Glycosyltransferases > Glycan extension > O-Glycan
  Glycosyltransferase reactions [br08203.html] > N-Acetylgalactosaminyltransferase reactions
  Glycosyltransferase reactions [br08203.html] > Glucuronyltransferase reactions

Genes in model organisms
  Homo sapiens (human): CHSY1, CHSY3
  Mus musculus (house mouse): Chsy1, Chsy3
  Drosophila melanogaster (fruit fly): Chsy
  Caenorhabditis elegans (nematode): sqv-5
  Rattus norvegicus (rat): Chsy3, Chsy1
  Danio rerio (zebrafish): chsy1

Cross-references
  GO: 0047238 0050510
  CAZy: GT7 GT31

References
  Kitagawa H et al. Molecular cloning and expression of a human chondroitin synthase. J Biol Chem 276:38721-6 (2001) doi:10.1074/jbc.M106871200
  Yada T et al. Chondroitin sulfate synthase-3. Molecular cloning and characterization. J Biol Chem 278:39711-25 (2003) doi:10.1074/jbc.M304421200
